SMAD1: innate immunity interactions
Curated in InnateDB. Organism: Homo sapiens.

- APP physically associates with SMAD1 (physical association). protein array, PMID 21832049
- ZNF512B physically associates with SMAD1 (physical association). two hybrid, PMID 15231748
- ZNF8 physically associates with SMAD1 (physical association). two hybrid, PMID 15231748